Equation: 2 sucrose = 1(F)-beta-D-fructosylsucrose + D-glucose
Left side:
- 2 x sucrose: CHEBI:17992; formula C12H22O11, charge 0; SMILES OC[C@H]1O[C@@](CO)(O[C@H]2O[C@H](CO)[C@@H](O)[C@H](O)[C@H]2O)[C@@H](O)[C@@H]1O
Right side:
- 1(F)-beta-D-fructosylsucrose [1-kestose]: CHEBI:16885; formula C18H32O16, charge 0; SMILES OC[C@H]1O[C@@](CO)(OC[C@@]2(O[C@H]3O[C@H](CO)[C@@H](O)[C@H](O)[C@H]3O)O[C@H](CO)[C@@H](O)[C@@H]2O)[C@@H](O)[C@@H]1O
- D-glucose [D-glucopyranose]: CHEBI:4167; formula C6H12O6, charge 0; SMILES OC[C@H]1OC(O)[C@H](O)[C@@H](O)[C@@H]1O
Reaction SMILES (left to right): OC[C@H]1O[C@@](CO)(O[C@H]2O[C@H](CO)[C@@H](O)[C@H](O)[C@H]2O)[C@@H](O)[C@@H]1O.OC[C@H]1O[C@@](CO)(O[C@H]2O[C@H](CO)[C@@H](O)[C@H](O)[C@H]2O)[C@@H](O)[C@@H]1O>>OC[C@H]1O[C@@](CO)(OC[C@@]2(O[C@H]3O[C@H](CO)[C@@H](O)[C@H](O)[C@H]3O)O[C@H](CO)[C@@H](O)[C@@H]2O)[C@@H](O)[C@@H]1O.OC[C@H]1OC(O)[C@H](O)[C@@H](O)[C@@H]1O
Status: approved, chemically balanced.

Enzymes curated in Swiss-Prot (1 proteins, 1 organisms):
- Lolium arundinaceum (Tall fescue) (Festuca arundinacea): 1-SST (Q9FSV7; experimental; PMID:11080298)

Literature: PMID:11080298

Enzyme classification: EC 2.4.1.99, sucrose:sucrose fructosyltransferase
Gene Ontology function: GO:0050306 sucrose 1F-fructosyltransferase activity
Cross-references: MetaCyc RXN-1781; KEGG R00015
Rhea entry RHEA:23312.
